Resistance to fluoroquinolones

Functional roles, each with the reactions it catalyses.

DNA gyrase subunit A (EC 5.99.1.3)
  rxn13783: (nothing) <=> DNA replication
DNA gyrase subunit B (EC 5.99.1.3)
  rxn13783: (nothing) <=> DNA replication
Topoisomerase IV subunit A (EC 5.99.1.-)
  rxn13783: (nothing) <=> DNA replication
Topoisomerase IV subunit B (EC 5.99.1.-)
  rxn13783: (nothing) <=> DNA replication

Class: Virulence > Resistance to antibiotics and toxic compounds